MNXR150964: tetracenomycin F2 synthase

Reaction: 10 malonyl-CoA (MNXM1106093) + 9 H(+) (MNXM1) = tetracenomycin F2 (MNXM1372100) + 10 CO2 (MNXM13) + 10 CoA (MNXM727276) + 2 H2O (WATER)
Mass and charge balanced.
EC numbers: 2.3.1.235 (tetracenomycin F2 synthase)

The same reaction in each source database:
- MetaCyc RXN-15677: 10 malonyl-CoA + 9 H+ => tetracenomycin F2 + 10 coenzyme A + 10 CO2 + 2 H2O
- ModelSEED rxn41919: 9 H+ + 10 Malonyl-CoA = 2 H2O + 10 CoA + 10 CO2 + Tcm F2
